Abca12 (MGI:MGI:2676312)
Organism: Mus musculus
Type: Gene Ontology causal activity model

Annotated activities:
- Abca12 acts causally upstream of or within surfactant homeostasis [mutant phenotype: PMID 18632686]
- Abca12 acts causally upstream of or within not surfactant homeostasis (occurs in lung) [mutant phenotype: PMID 18957418]
- Abca12 acts causally upstream of or within positive regulation of cholesterol efflux [genetic interaction, mutant phenotype: PMID 23931754]
- Abca12 acts causally upstream of or within keratinization [mutant phenotype: PMID 18632686]
- Abca12 acts causally upstream of or within lung alveolus development (results in development of alveolar system) [mutant phenotype: PMID 18632686]
- Abca12 acts causally upstream of or within establishment of skin barrier [mutant phenotype: PMID 18802465]
- Abca12 acts causally upstream of or within not lung alveolus development (results in development of lung) [mutant phenotype: PMID 18957418]
- Abca12 acts causally upstream of or within lipid homeostasis [mutant phenotype: PMID 18802465]
- Abca12 acts causally upstream of or within keratinocyte differentiation (results in acquisition of features of keratinocyte) [mutant phenotype: PMID 18802465]
- Abca12 acts causally upstream of or within positive regulation of protein localization to cell surface [mutant phenotype: PMID 23931754]
- Abca12 acts causally upstream of or within ceramide transport (occurs in skin) [mutant phenotype: PMID 18957418]
- Abca12 has protein binding; input Abca1 [physical interaction: PMID 23931754]
- Abca12 has protein binding; input Nr1h2 [physical interaction: PMID 23931754]
Other statements:
- Abca12 (located in cytosol (part of epithelial cell of lung)) [direct assay: PMID 18632686]
- Abca12 (located in mitochondrial inner membrane) [high throughput direct assay: PMID 12865426]